General activation mechanism of the JNK signaling pathway
The Role of the Dysregulated JNK Signaling Pathway in the Pathogenesis of Human Diseases and Its Potential Therapeutic Strategies: A Comprehensive Review. Huaying Yan, et al. Biomolecules. 2024 Feb;14(2). PMC10887252, F4

The general activation mechanism of the JNK signaling pathway. JNK kinases are activated by a series of phosphorylation events in response to extracellular stimuli such as growth factors, cytokines, environmental stresses, pathogens, GPCR agonists, and drugs. These stimuli first result in activation of the STE20 protein homologue germinal center kinases, including HPK, NIK, and GCK, which interact with and phosphorylate MEKK1, or directly cause the activation of membrane proximal MAP3K kinases such as ASK1, TAK1, or MLK3, which then phosphorylates and activates MKK4 and MKK7. The activated MKK4 or MKK7 further phosphorylates and activates distinct JNK isoforms through dual phosphorylation on tyrosine and threonine residues within a conserved tripeptide motif. Notably, DUSPs and PP2A can dephosphorylate JNK and inhibit JNK signaling. Upon activation, JNK, on the one hand, phosphorylates several nuclear transcription factors such as c-Jun, ATF2, and SP1, causing the transcription of target genes. On the other hand, JNK also interacts with and phosphorylates a number of non-nuclear proteins, including mitochondrial BCL-2 family members (e.g., BCL-XL and BCL-2) and some cytoplasmic proteins. Finally, these proteins mediate a variety of cellular responses, including cell growth, differentiation, proliferation, survival, apoptosis, inflammation, metabolic stress, and cell death. In addition, several protein complexes are also involved in regulating JNK signaling. For instance, the complex composed of ACID, JIP1, and JNK1, the complex composed of JIP1 and JNK1/2/3, and the complex composed of Sab and JNK1/2/3 are also involved in JNK signaling transduction and are critical for the development of neurodegenerative diseases, autoimmune inflammatory diseases/glomerulosclerosis, and non-alcoholic steatohepatitis, respectively. The TAT-JIP1 peptide and Notch 1-IC are used for ameliorating autoimmune inflammatory diseases and glomerulosclerosis, respectively
